Pathway figure: Retinol metabolic pathway is enriched in DEGs of the Fatp2−/− liver
Paper: Deletion of fatty acid transport protein 2 (FATP2) in the mouse liver changes the metabolic landscape by increasing the expression of PPARα-regulated genes. Vincent M. Perez, et al. J Biol Chem. 2020 Apr 24;295(17):5737-5750. PMC7186177, Figure 6
Candidate Homo sapiens genes, from OCR of the figure and alias matching: RETSAT, DHRS4, ALDH1A1, ALDH2, ALDH1A3, ALDH9A1, ALDH5A1, ALDH3A1, ALDH3B1, ALDH3A2, ALDH7A1, ALDH1A2

Caption: Retinol metabolic pathway is enriched in DEGs of the Fatp2−/− liver. DEGs increased or decreased in expression are colored in red and green, respectively; for genes noted with superscript f, expression changed only in female mice.
